MetaCyc pathway class: Quinolizidine Alkaloid Biosynthesis

ModelSEED biochemistry holds 5 reactions in this class.

Broader classes: Alkaloid Biosynthesis; Nitrogen-Containing Secondary Compound Biosynthesis; Secondary Metabolite Biosynthesis

Pathways whose reactions all fall in this class (1):
- L-lysine degradation I (1 reactions)
Reactions placed directly in the class:
rxn25073 | RXN-8688.c | 4 Pyruvate + 3 Cadaverine => 3 H2O + 4 L-Alanine + H+ + Aphylline
rxn25075 | RXN-8692.c | Aphylline <=> Lupanine | dG'0 0.0 +/- 0.0 kcal/mol (eQuilibrator)
rxn15920 | R09050 | Lupanine => 13-Hydroxylupinine
rxn25076 | 13-hydroxylupanine O-tigloyltransferase | 13-Hydroxylupinine + Tiglyl-CoA <=> CoA + 13-[(E)-2-methylcrotonoyl]oxylupanine | EC 2.3.1.93; dG'0 0.2 +/- 0.6 kcal/mol (eQuilibrator)